Molybdopterin biosynthesis in Staphylococcus aureus (strain Newman)

Class: Cofactor biosynthesis

Member: GTP 3',8-cyclase, gene moaA (NWMN_2168), UniProt A6QJA8, EC 4.1.99.22
  GTP + AH2 + S-adenosyl-L-methionine = (8S)-3',8-cyclo-7,8-dihydroguanosine 5'-triphosphate + 5'-deoxyadenosine + L-methionine + A + H(+) [RHEA:49576]
  Cofactors: [4Fe-4S] cluster
  Function: Catalyzes the cyclization of GTP to (8S)-3',8-cyclo-7,8-dihydroguanosine 5'-triphosphate.
  Evidence for the pathway: by sequence model
Member: Cyclic pyranopterin monophosphate synthase, gene moaC (NWMN_2174), UniProt A6QJB4, EC 4.6.1.17
  (8S)-3',8-cyclo-7,8-dihydroguanosine 5'-triphosphate = cyclic pyranopterin phosphate + diphosphate [RHEA:49580]
  Evidence for the pathway: by sequence model
